Organism: Homo sapiens

Regulation collected from pathway and interaction resources:
[this gene product] ([this gene product]) acts on [this gene product] [HINT, HPRD, HPRD-phos, IntAct, Lit-BM-17, iPTMnet; PMID 17192257, 18239682, 23088519, 26501955, 18669648, 19413330, 19651622, 19664994, 20068231]
MARK3 (MAP/microtubule affinity-regulating kinase 3) acts on [this gene product] [Kinexus; PMID 15319445]
PIM1 (Serine/threonine-protein kinase pim-1) acts on [this gene product] [Kinexus; PMID 15319445]
STK11 (Serine/threonine-protein kinase STK11) acts on [this gene product] [Kinexus; PMID 14976552]
Signalling regulators without a cited paper, each acts on [this gene product]: MAPK1 [iPTMnet]
AR (Androgen receptor) regulates transcription of [this gene product] [HTRIdb; PMID 20610535]
Small molecules without a cited paper, each acts on [this gene product]: 5328940 [CancerDrugsDB]
Phosphorylation at Ser455 by [this gene product] [HPRD, KEA, PhosphoSite, phosphoELM; PMID 17192257, 18669648, 19413330, 19651622, 19664994, 20068231]

Intercellular roles and location: intracellular, plasma membrane, receptor
NetPath pathways: Thymic stromal lymphopoietin (TSLP)

Target: STK10
Identifier: O94804
Protein name: Serine/threonine-protein kinase 10